MNXR161457: Phospholipid: diacylglycerol acyltransferase (16:1(9Z)/14:0/16:0)

Reaction: 1,2-Diacyl-sn-glycerol(16:1(9Z)/14:0) + Phosphatidylcholine(20:5(5Z,8Z,11Z,14Z,17Z)/16:0) = 1-20:5(5Z,8Z,11Z,14Z,17Z)-2-lysophosphatidylcholine + Triacylglycerol (16:1(9Z)/14:0/16:0)
Not balanced or not checked.

The same reaction in each source database:
- BiGG PLDAGAT_HDE_MYRS_PALM_PC_6_c (Phospholipid: diacylglycerol acyltransferase (16:1(9Z)/14:0/16:0)): 1-20:5(5Z,8Z,11Z,14Z,17Z)-2-lysophosphatidylcholine + Triacylglycerol (16:1(9Z)/14:0/16:0) = 1,2-Diacyl-sn-glycerol(16:1(9Z)/14:0) + Phosphatidylcholine(20:5(5Z,8Z,11Z,14Z,17Z)/16:0)
